Pathway: putrescine biosynthesis via L-ornithine pathway
Organism: Capsicum annuum (Capsicum pepper)

Class: Amine and polyamine biosynthesis

Sub-pathway: putrescine from L-ornithine
Step 1 of 1: Ornithine decarboxylase, gene ODC, UniProt Q8S3N2, EC 4.1.1.17
  L-ornithine + H(+) = putrescine + CO2 [RHEA:22964]
  Cofactors: pyridoxal 5'-phosphate
  Regulation: Inhibited by antizyme (AZ) in response to polyamine levels. AZ inhibits the assembly of the functional homodimer by binding to ODC monomers and targeting them for ubiquitin-independent proteolytic destruction by the 26S proteasome.
  Function: Catalyzes the first and rate-limiting step of polyamine biosynthesis that converts ornithine into putrescine, which is the precursor for the polyamines, spermidine and spermine. Polyamines are essential for cell proliferation and are implicated in cellular processes, ranging from DNA replication to apoptosis.
